Beta oxidation of di-unsaturated fatty acids (n-6) (mitochondrial) in Homo sapiens
Subsystem of Human-GEM, a genome-scale metabolic model of Homo sapiens. It holds 18 reactions and 13 genes.

1. medium-chain acyl-CoA dehydrogenase (linoleoyl-CoA) (MAR03275), EC 1.3.8.7, 1.3.8.8, 1.3.8.9, 1.3.99.-
   FAD + linoleoyl-CoA => FADH2 + trans,cis,cis-2,9,12-octadecatrienoyl-CoA  (mitochondria)
   Genes: ACADVL or ACADL or ACADM or ACAD9
   Evidence: PMID 8973539, 10407780, 11356167
   Note: Harpers illustrated Biochemistry (2009) 28th edition page 242, ISBN:9781282335806

2. hydroxyacyl-CoA dehydrogenase trifunctional multienzyme complex (trans,cis,cis-2,9,12-octadecatrienoyl-CoA) (MAR03277), EC 4.2.1.17
   H2O + trans,cis,cis-2,9,12-octadecatrienoyl-CoA => (3S)-3-hydroxylinoleoyl-CoA  (mitochondria)
   Genes: HADHA
   Evidence: PMID 9920399, 10407780, 7923814, 9568246
   Note: Harpers illustrated Biochemistry (2009) 28th edition page 242, ISBN:9781282335806

3. 3-hydroxyacyl-CoA dehydrogenase ((3S)-3-hydroxylinoleoyl-CoA) (MAR03278), EC 1.1.1.35, 1.1.1.211
   (3S)-3-hydroxylinoleoyl-CoA + NAD+ => 3-oxolinoleoyl-CoA + H+ + NADH  (mitochondria)
   Genes: HADHA and HADHB
   Evidence: PMID 7846063
   Note: Harpers illustrated Biochemistry (2009) 28th edition page 242, ISBN:9781282335806

4. acetyl-CoA C-acyltransferase (3-oxolinoleoyl-CoA) (MAR03279), EC 2.3.1.16, 1.1.1.211
   3-oxolinoleoyl-CoA + CoA => acetyl-CoA + cis,cis-palmito-7,10-dienoyl-CoA  (mitochondria)
   Genes: HADHA and HADHB
   Evidence: PMID 10407780, 9920399, 7923814, 9568246
   Note: Harpers illustrated Biochemistry (2009) 28th edition page 242, ISBN:9781282335806

5. medium-chain acyl-CoA dehydrogenase (cis,cis-palmito-7,10-dienoyl-CoA) (MAR03280), EC 1.3.8.7, 1.3.8.8, 1.3.8.9, 1.3.99.-
   cis,cis-palmito-7,10-dienoyl-CoA + FAD => FADH2 + trans,cis,cis-2,7,10-hexadecatrienoyl-CoA  (mitochondria)
   Genes: ACADVL or ACADL or ACADM or ACAD9
   Evidence: PMID 8973539, 10407780, 11356167

6. hydroxyacyl-CoA dehydrogenase trifunctional multienzyme complex (trans,cis,cis-2,7,10-hexadecatrienoyl-CoA) (MAR03281), EC 4.2.1.17
   H2O + trans,cis,cis-2,7,10-hexadecatrienoyl-CoA => (3S)-3-hydroxy-cis,cis-palmito-7,10-dienoyl-CoA  (mitochondria)
   Genes: HADHA
   Evidence: PMID 9920399, 9568246, 7923814, 10407780, 7775433

7. 3-hydroxyacyl-CoA dehydrogenase ((3S)-3-hydroxy-cis,cis-palmito-7,10-dienoyl-CoA) (MAR03282), EC 1.1.1.35, 1.1.1.211
   (3S)-3-hydroxy-cis,cis-palmito-7,10-dienoyl-CoA + NAD+ => 3-oxo-cis,cis-7,10-hexadecadienoyl-CoA + H+ + NADH  (mitochondria)
   Genes: (HADHA and HADHB) or HADH or HSD17B10
   Evidence: PMID 10407780, 7775433

8. acetyl-CoA C-acyltransferase (3-oxo-cis,cis-7,10-hexadecadienoyl-CoA) (MAR03283), EC 2.3.1.16, 1.1.1.211
   3-oxo-cis,cis-7,10-hexadecadienoyl-CoA + CoA => acetyl-CoA + (5Z,8Z)-tetradecadienoyl-CoA  (mitochondria)
   Genes: HADHA and HADHB
   Evidence: PMID 10407780, 9568246, 7923814, 9920399, 7775433

9. medium-chain acyl-CoA dehydrogenase (cis,cis-myristo-5,8-dienoyl-CoA) (MAR03284), EC 1.3.8.7, 1.3.8.8, 1.3.8.9, 1.3.99.-
   (5Z,8Z)-tetradecadienoyl-CoA + FAD => FADH2 + trans-2-cis,cis-5,8-tetradecatrienoyl-CoA  (mitochondria)
   Genes: ACADVL or ACADL or ACADM or ACAD9
   Evidence: PMID 8973539, 10407780, 11356167

10. hydroxyacyl-CoA dehydrogenase trifunctional multienzyme complex (trans-2-cis,cis-5,8-tetradecatrienoyl-CoA) (MAR03285), EC 4.2.1.17
   H2O + trans-2-cis,cis-5,8-tetradecatrienoyl-CoA => 3(S)-hydroxy-(5Z,8Z)-tetradecadienoyl-CoA  (mitochondria)
   Genes: HADHA

11. 3-hydroxyacyl-CoA dehydrogenase (3(S)-hydroxy-(5Z,8Z)-tetradecadienoyl-CoA) (MAR03286), EC 1.1.1.35, 1.1.1.211
   3(S)-hydroxy-(5Z,8Z)-tetradecadienoyl-CoA + NAD+ => 3-oxo-cis,cis-5,8-tetradecadienoyl-CoA + H+ + NADH  (mitochondria)
   Genes: (HADHA and HADHB) or HADH or HSD17B10

12. acetyl-CoA C-acyltransferase (3-oxo-cis,cis-5,8-tetradecadienoyl-CoA) (MAR03287), EC 2.3.1.16, 1.1.1.211
   3-oxo-cis,cis-5,8-tetradecadienoyl-CoA + CoA => acetyl-CoA + cis,cis-3,6-dodecadienoyl-CoA  (mitochondria)
   Genes: (HADHA and HADHB) or ACAA2

13. cis,cis-3,6-Dodecadienoyl-CoA delta3-cis-delta2-trans-isomerase (MAR03288), EC 5.3.3.8, 5.3.3.-
   cis,cis-3,6-dodecadienoyl-CoA => trans,cis-lauro-2,6-dienoyl-CoA  (mitochondria)
   Genes: ECH1 or ECI1 or ECI2
   Evidence: PMID 10407780

14. enoyl-CoA hydratase (trans,cis-lauro-2,6-dienoyl-CoA) (MAR03290), EC 4.2.1.17
   H2O + trans,cis-lauro-2,6-dienoyl-CoA => (3S)-3-hydroxydodec-cis-6-enoyl-CoA  (mitochondria)
   Genes: HADHA or ECHS1
   Evidence: PMID 9920399, 10407780, 7923814, 9568246

15. 3-hydroxyacyl-CoA dehydrogenase ((3S)-3-hydroxydodec-cis-6-enoyl-CoA) (MAR03292), EC 1.1.1.35, 1.1.1.211
   (3S)-3-hydroxydodec-cis-6-enoyl-CoA + NAD+ => 3-oxolaur-6-cis-enoyl-CoA + H+ + NADH  (mitochondria)
   Genes: (HADHA and HADHB) or HADH or HSD17B10

16. acetyl-CoA C-acyltransferase (3-oxolaur-6-cis-enoyl-CoA) (MAR03293), EC 2.3.1.16, 1.1.1.211
   3-oxolaur-6-cis-enoyl-CoA + CoA => 4-cis-decenoyl-CoA + acetyl-CoA  (mitochondria)
   Genes: (HADHA and HADHB) or ACAA2
   Evidence: PMID 7923814, 9920399, 10407780, 9568246

17. medium-chain acyl-CoA dehydrogenase (4-cis-decenoyl-CoA) (MAR03294), EC 1.3.8.7, 1.3.8.8, 1.3.8.9, 1.3.99.-
   4-cis-decenoyl-CoA + FAD => FADH2 + 2-trans-4-cis-decadienoyl-CoA  (mitochondria)
   Genes: ACADVL or ACADL or ACADM or ACAD9
   Evidence: PMID 8973539, 10407780, 11356167

18. Delta(3)-Delta(2)-enoyl-CoA isomerase ((2E)-decenoyl-CoA) (MAR03298), EC 5.3.3.8
   (2E)-decenoyl-CoA <=> trans-3-decenoyl-CoA  (mitochondria)
   Genes: ECI1 or ECI2
   Evidence: PMID 11356164, 7775433

Genes: ACADVL, ACADL, ACADM, ACAD9, HADHA, HADHB, HADH, HSD17B10, ACAA2, ECH1, ECI1, ECI2, ECHS1